Anticipated mechanism of action of IL-17B in tumorigenesis
The Emerging Role of the IL-17B/IL-17RB Pathway in Cancer. Jérémy Bastid, et al. Front Immunol. 2020;11:718. PMC7186465, Figure 1

Text mining of the figure suggests these Homo sapiens genes: TRAF6, GSK3B, TFF1
